Glycine biosynthesis in Herminiimonas arsenicoxydans

Class: Amino-acid biosynthesis

Sub-pathway: glycine from L-serine
Step 1 of 1: Serine hydroxymethyltransferase, gene glyA (HEAR2380), UniProt A4G7M4, EC 2.1.2.1
  (6R)-5,10-methylene-5,6,7,8-tetrahydrofolate + glycine + H2O = (6S)-5,6,7,8-tetrahydrofolate + L-serine [RHEA:15481]
  Cofactors: pyridoxal 5'-phosphate
  Location: Cytoplasm
  Function: Catalyzes the reversible interconversion of serine and glycine with tetrahydrofolate (THF) serving as the one-carbon carrier. This reaction serves as the major source of one-carbon groups required for the biosynthesis of purines, thymidylate, methionine, and other important biomolecules. Also exhibits THF-independent aldolase activity toward beta-hydroxyamino acids, producing glycine and aldehydes, via a retro-aldol mechanism.
  Evidence for the pathway: by sequence model
